Organism: Homo sapiens

Ligands in cell-cell communication lists:
1. Palmitic acid: listed by MetaLinksDB; metabolite activation; score 772

Receptor: UCP2
Protein name: Dicarboxylate carrier SLC25A8